2-Aminobenzoate Degradation

ModelSEED biochemistry holds 10 reactions in this class.

Broader classes: Aromatic Compound Degradation; Degradation/Utilization/Assimilation

Pathways whose reactions all fall in this class (4):
- anthranilate degradation I (aerobic) (3 reactions)
- anthranilate degradation II (aerobic) (4 reactions)
- anthranilate degradation III (anaerobic) (2 reactions)
- anthranilate degradation IV (aerobic) (2 reactions)